# POMGNT2
Organism: Homo sapiens

Complexes listed under this subunit:
1. POMGNT2 x4 [PDB; PDB:8kb7, PDB:6xi2]